RHO: innate immunity interactions
Curated in InnateDB. Organism: Homo sapiens.

- GRK5 phosphorylates RHO (phosphorylation reaction; RHO as enzyme target, GRK5 as enzyme). protein kinase assay, PMID 8288567